# Pentazocine
KEGG drug group DG00819

## Class
* Neuropsychiatric agent
* DG01564  Opioid receptor agonist
* Analgesic
* DG01984  Opioid analgesics

## Members
* D00498  Pentazocine (JP19/USP/INN)  <JP>
* D02111  Pentazocine lactate (USP)
* D02227  Pentazocine hydrochloride (JAN/USP)  <JP>

## Comment
* ATC code: N02AD01
